Organism: Gallus gallus

Steps (the source gives no order):

Step 1: Displacement of DNA glycosylase and endonucleolytic cleavage by DNA-lyase
Reaction: AP-dsDNA + DNA-glycosylase + NEIL2 (Unknown) → DNA-glycosylase + DNA-glycosylase and DNA-lyase complex
Takes place in: nucleoplasm
Enzyme or catalyst: NEIL2 (Unknown), endonuclease activity
Following cleavage of the damaged base, DNA glycosylase is displaced and endonucleolytic cleavage by DNA lyase occurs at the 5' side of base free deoxyribose residue (Grin et al. 2006, Schomacher et al. 2016).
Where:
  DNA-glycosylase = any of UNG, 5-MCDG, MBD4
  DNA-glycosylase and DNA-lyase complex = complex of NEIL2 (Unknown), AP-dsDNA
Evidence (PubMed): 16920106, 26751644

Step 2: Ligation of DNA at sites of patch replacement
Reaction: DNA containing unligated replacement-synthesized patch → Ligated patch-repaired DNA
Takes place in: nucleoplasm
Enzyme or catalyst: LIG3 (RCJMB04_4j11), ligase activity (EC 6)
This reaction takes place in the nucleus and is mediated by the DNA ligase activity of DNA ligase 3.
Where:
  DNA containing unligated replacement-synthesized patch = complex of APE1, Replacement synthesized nucleotide, Pol Delta synthesized oligonucleotide, POLD3, SSB(AP->5'-dRP)-dsDNA
  Ligated patch-repaired DNA = complex of APE1, DNA containing ligated patch of replacement residues, POLD3
Evidence (PubMed): 15642098

Participating genes (6): 5-MCDG, MBD4, POLD3, RCJMB04_4j11, Unknown, ung

Name of the pathway: Resolution of Abasic Sites (AP sites)
Reactome R-GGA-353416; GO: base-excision repair (GO:0006284)

Parent pathway: Base Excision Repair

Resolution of AP sites can occur through the single-nucleotide replacement pathway.